# tag-yiaC

Organism: Escherichia coli K-12 MG1655
Source: RegulonDB 14.5
Location: 3713092-3714092, forward strand
Promoter sequences: the transcription start is the capital letter

Genes in order:
1. tag (b3549): 3-methyl-adenine DNA glycosylase I, constitutive
2. yiaC (b3550): peptidyl-lysine N-acetyltransferase YiaC

Transcription units:
- tag, yiaC. Weak evidence.
